Organism: Homo sapiens

Complexes listed under this subunit:
ATL2-SPG31 complex: ATL2, [this subunit] [CORUM; PMID 20200447]
ATL3-SPG31 complex: ATL3, [this subunit] [CORUM; PMID 20200447]
SPG3A-SPG4-SPG31 complex: ATL1, [this subunit], SPAST [CORUM; PMID 20200447]

Subunit: REEP1